Immunity by tryptophan microbial metabolites
Modulation of immunity by tryptophan microbial metabolites. Siying Li. Front Nutr. 2023;10:1209613. PMC10382180, F3

Aryl hydrocarbon receptor signaling pathway and ligands.

Candidate Homo sapiens genes, from OCR of the figure and alias matching: AHR, ARNT, AHRR, CYP1A2, CYP1B1, ECT
